MNXR196019: UDP-4-deoxy-4-formamido-L-arabinose:undecaprenyl-phosphate 4-deoxy-4-formamido-L-arabinosyltransferase

Reaction: UDP + Undecaprenyl phosphate alpha-L-Ara4FN + H(+) = di-trans,poly-cis-Undecaprenyl phosphate + UDP-4-deoxy-4-formamido-beta-L-arabinose
Mass and charge balanced.
Compounds:
- UDP (MNXM1102128; chebi:58223), C9H11N2O12P2, charge -3, SMILES O=C1C=CN([C@@H]2O[C@H](COP(=O)([O-])OP(=O)([O-])[O-])[C@@H](O)[C@H]2O)C(=O)N1
- Undecaprenyl phosphate alpha-L-Ara4FN (MNXM1364671; keggC:C16156), C61H100NO8P, charge 0, SMILES CC(C)=CCC/C(C)=C/CC/C(C)=C/CC/C(C)=C\CC/C(C)=C\CC/C(C)=C\CC/C(C)=C\CC/C(C)=C\CC/C(C)=C\CC/C(C)=C\CC/C(C)=C\COP(=O)(O)O[C@@H]1OC[C@H](NC=O)[C@H](O)[C@H]1O
- H(+) (MNXM1; mnx:PROTON), H, charge 1, SMILES [H+]
- di-trans,poly-cis-Undecaprenyl phosphate (MNXM1372531; keggC:C17556), C55H91O4P, charge 0, SMILES CC(C)=CCC/C(C)=C/CC/C(C)=C/CC/C(C)=C\CC/C(C)=C\CC/C(C)=C\CC/C(C)=C\CC/C(C)=C\CC/C(C)=C\CC/C(C)=C\CC/C(C)=C\COP(=O)(O)O
- UDP-4-deoxy-4-formamido-beta-L-arabinose (MNXM728269; chebi:58709), C15H21N3O16P2, charge -2, SMILES O=CN[C@H]1CO[C@H](OP(=O)([O-])OP(=O)([O-])OC[C@H]2O[C@@H](N3C=CC(=O)NC3=O)[C@H](O)[C@@H]2O)[C@H](O)[C@H]1O
EC numbers: 2.4.2.53 (undecaprenyl-phosphate 4-deoxy-4-formamido-L-arabinose transferase)

The same reaction in each source database:
- KEGG R07661 (UDP-4-deoxy-4-formamido-L-arabinose:undecaprenyl-phosphate 4-deoxy-4-formamido-L-arabinosyltransferase): UDP-L-Ara4FN + di-trans,poly-cis-Undecaprenyl phosphate <=> Undecaprenyl phosphate alpha-L-Ara4FN + UDP
